ptc-3
Organism: Caenorhabditis elegans
Protein name: Protein patched homolog 3

Ligands in cell-cell communication lists:
qua-1 (Protein qua-1): listed by Armingol 2022; Hedgehog signaling; secreted; IHH to PTCH2; literature supported
wrt-1 (Warthog protein 1): listed by Armingol 2022; Hedgehog signaling; secreted; DHH to PTCH2; literature supported
wrt-2: listed by Armingol 2022; Hedgehog signaling; secreted; DHH to PTCH2; literature supported
wrt-4 (Warthog protein 4): listed by Armingol 2022; Hedgehog signaling; secreted; DHH to PTCH2; literature supported